1-Hydroxy-1,2-dihydrolycopene <=> Rhodopinal
KEGG reaction R07834

[Equation]
1-Hydroxy-1,2-dihydrolycopene <=> Rhodopinal

[Compounds]
Rhodopinal (C16270, C40H56O2)
1-Hydroxy-1,2-dihydrolycopene (C19795, C40H58O)

[Substrate-product pairs]
Rhodopinal / 1-Hydroxy-1,2-dihydrolycopene (RC02083)

[Pathways]
Carotenoid biosynthesis (map00906)
